GRIA1
Type: protein
Organism: Homo sapiens
Identifier: P42261
Protein name: Glutamate receptor 1

Curated causal relations that act on it:
NPTX1 (Neuronal pentraxin-1) up-regulates the activity of GRIA1 by binding.
  Evidence (PMID 15115814; Mus musculus, neuron): We found that NP1 colocalizes and physically associates with the fast excitatory GluR1 AMPA receptors and that hypoxia induces a time-dependent increase in the NP1-GluR1 interactions. Thus hypoxia recruits NP1 protein to GluR1 subunits concurrent with the hypoxic excitotoxic cascade. Rather we propose that through interactions with GluR1 clusters, NP1 modulates the function of AMPA receptors in a manner whereby increased NP1-GluR1 interactions sensitize neurons to hypoxia-induced excitotoxic death.

SHANK3 (SH3 and multiple ankyrin repeat domains protein 3) up-regulates the quantity of GRIA1 by binding.
  Evidence (PMID 28179641; Homo sapiens, neuron): SHANK proteins are 'master' scaffolding proteins that tether and organize intermediate scaffolding proteins. They are located at excitatory synapses, where they are crucial for proper synaptic development and function. SAPAP proteins subsequently bind to the PDZ domain of members of the SHANK protein family. SHANK proteins then bind to the actin cytoskeleton and to Homer protein, which in turn interacts with mGluRs. Through these extended links, PSD95, SAPAP, SHANK and Homer proteins form a quaternary complex that brings together mGluR and NMDAR complexes in the PSD (FIG. 3).

glutamic acid (small molecule) up-regulates the activity of GRIA1 by chemical activation.
  Evidence (PMID 15115814; Mus musculus): AMPA glutamate receptor subunit (GluR1)
  Evidence (PMID 30825796; Homo sapiens): In the mammalian brain the majority of fast excitatory neurotransmission is carried out by α-amino-3-hydroxy-5-methyl-4-isoxazole propionic acid (AMPA)-sensitive ionotropic glutamate receptors located within the post-synaptic density of glutamatergic synapses

CAMK2G (Calcium/calmodulin-dependent protein kinase type II subunit gamma) up-regulates the activity of GRIA1 by phosphorylation at Ser849 (FCLIPQQsINEAIRT), Ser645 (LTVERMVsPIESAED).
  Evidence (PMID 12609872): Direct phosphorylation of the GluR1 subunit of postsynaptic AMPA receptors by Ca(2+)/calmodulin-dependent protein kinase II (CaM-KII) is believed to be one of the major contributors to the enhanced strength of glutamatergic synapses in CA1 area of hippocampus during long-term potentiation.   Validity of the approach was confirmed by modeling, and silence analysis was applied then to the GluR1 AMPA receptor mutated at S831, the site phosphorylated by CaM-KII during long-term potentiation. Silence analysis indicates that a negative charge at S831 is a critical determinant for the enhanced channel function as a charge carrier. Silence and variance analyses, when applied to the same sets of data, were in agreement on the receptor regulation upon mutations.
  Evidence (PMID 7877986; HEK-293 cell): In this study, CaM-kinase II enhanced kainate currents of expressed glutamate receptor 6 in 293 cells and of wild-type glutamate receptor 1, but not the Ser-627 to Ala mutant, in Xenopus oocytes.   This CaM-kinase II regulatory phosphorylation site is conserved in all AMPA/kainate-type glutamate receptors, and its phosphorylation may be important in enhancing postsynaptic responsiveness as occurs during synaptic plasticity.

PRKACA (cAMP-dependent protein kinase catalytic subunit alpha) up-regulates the activity of GRIA1 by phosphorylation at Ser863 (TSTLPRNsGAGASSG).
  Evidence (PMID 8663994; Homo sapiens): Phosphorylation of Ser-845 on GluR1 by PKA potentiates its response to glutamate.

PRKG2 (cGMP-dependent protein kinase 2) up-regulates the activity of GRIA1 by phosphorylation at Ser863 (TSTLPRNsGAGASSG).
  Evidence (PMID 18728399; Homo sapiens): In cultured hippocampal neurons, activation of cGKII induces an accumulation of GluR1 on the cellular plasma membrane at extrasynaptic sites, and blockage of cGKII activity prevents the surface increase of GluR1, and also the increase in mEPSC frequency and amplitude, that follows a chemical form of LTP (chemLTP). In this complex, cGKII phosphorylates GluR1 at serine 845 (S845), a site known to be phosphorylated also by PKA.

IQSEC2 (IQ motif and SEC7 domain-containing protein 2) up-regulates the quantity of GRIA1 by relocalization.
  Evidence (PMID 27009485; Homo sapiens, brain): BRAG1 increases the synaptic recycling pool of AMPARs.these data suggest that the BRAG1 enhancement of AMPAR transmission is mediated by the increased expression of the recycling pool of synaptic GluA2/3 receptors.

NEDD4 (E3 ubiquitin-protein ligase NEDD4) down-regulates the quantity of GRIA1 by ubiquitination.
  Evidence (PMID 21148011; Homo sapiens): Finally, we show that ubiquitination of GluA1 by Nedd4-1 becomes more prevalent as neurons mature. The ability of Nedd4-1 to reduce surface GluA1 levels required its ligase activity, since co-expression of a catalytically-inactive version of Nedd4-1 (Nedd4-1 CS) did not decrease surface GluA1 levels .

PRKCA (Protein kinase C alpha type) acts, with unknown effect, on GRIA1 by phosphorylation at Ser832 (LIEFCYKsRSESKRM).
  Evidence (PMID 8663994; Homo sapiens): In addition, protein kinase C specifically phosphorylates Ser-831 of GluR1 in HEK-293 cells and in cultured neurons.